Relations of Homo sapiens PIGA in Recon X, through Pathway Commons
Pathway Commons derived these pairs by rule from the database's reactions. Any PMIDs belong to those reactions, and may not test the pair.

PIGA catalyses a step that follows the step catalysed by CDIPT [PMID 2425833, 7680492, 8110188, 8193350, 8407896, 8806613 and 11 more]; GALE [PMID 7680492, 8193350, 8407896, 8806613, 9325057, 9463366 and 5 more]; PLD2 [PMID 3135804, 7680492, 8193350, 8407896, 8806613, 9325057 and 6 more]; SLC35D2 [PMID 7680492, 8193350, 8407896, 8806613, 9325057, 9463366 and 7 more]; UAP1 [PMID 7680492, 8025165, 8193350, 8407896, 8806613, 8900170 and 11 more]; UAP1L1 [PMID 7680492, 8193350, 8407896, 8806613, 9325057, 9463366 and 6 more].
PIGA catalyses a step that precedes the step catalysed by CMPK1 [PMID 7680492, 8193350, 8407896, 8806613, 9325057, 9463366 and 7 more]; NME1 [PMID 7680492, 8193350, 8407896, 8806613, 9325057, 9463366 and 6 more]; NME2 [PMID 7680492, 8193350, 8407896, 8806613, 9325057, 9463366 and 6 more]; NME3 [PMID 7680492, 8193350, 8407896, 8806613, 9325057, 9463366 and 5 more]; NME6 [PMID 7680492, 8193350, 8407896, 8806613, 9325057, 9463366 and 5 more]; PIGL [PMID 7680492, 8193350, 8407896, 8806613, 8900170, 9325057 and 11 more]; RRM1 [PMID 7680492, 8193350, 8407896, 8806613, 9325057, 9463366 and 7 more]; RRM2 [PMID 7680492, 8193350, 8407896, 8806613, 9325057, 9463366 and 7 more]; SI [PMID 7680492, 8193350, 8407896, 8806613, 9325057, 9463366 and 6 more].
PIGA controls consumption of 1-phosphatidyl-1D-myo-inositol(1-) [PMID 7680492, 8193350, 8407896, 8806613, 8900170, 9325057 and 8 more]; UDP-N-acetyl-alpha-D-glucosamine(2-) [PMID 7680492, 8193350, 8407896, 8806613, 8900170, 9325057 and 8 more].
PIGA controls production of 6-(N-acetyl-alpha-D-glucosaminyl)-1-phosphatidyl-1D-myo-inositol(1-) [PMID 7680492, 8193350, 8407896, 8806613, 8900170, 9325057 and 8 more]; UDP(3-) [PMID 7680492, 8193350, 8407896, 8806613, 8900170, 9325057 and 8 more].
PIGA is in a complex with DPM2 [PMID 10944123, 14681455, 16162815, 32156170]; PIGC [PMID 9463366, 10944123, 14681455, 16162815, 32156170]; PIGH [PMID 9463366, 10944123, 14681455, 16162815, 32156170]; PIGP [PMID 10944123, 14681455, 16162815, 32156170]; PIGQ [PMID 9463366, 10944123, 14681455, 16162815, 32156170].